Pathway: protein glycosylation
Organism: Bovine herpesvirus 4 (strain V. test) (BoHV-4) (Movar virus)

Class: Protein modification

Member: Beta-1,3-galactosyl-O-glycosyl-glycoprotein beta-1,6-N-acetylglucosaminyltransferase, gene Bo17, UniProt Q9IZK2, EC 2.4.1.102, 2.4.1.148, 2.4.1.150
  a 3-O-[beta-D-galactosyl-(1->3)-N-acetyl-alpha-D-galactosaminyl]-L-seryl-[protein] + UDP-N-acetyl-alpha-D-glucosamine = 3-O-{beta-D-galactosyl-(1->3)-[N-acetyl-beta-D-glucosaminyl-(1->6)]-N-acetyl-alpha-D-galactosaminyl}-L-seryl-[protein] + UDP + H(+) [RHEA:56212] PMID:10811884
  a 3-O-[beta-D-galactosyl-(1->3)-N-acetyl-alpha-D-galactosaminyl]-L-threonyl-[protein] + UDP-N-acetyl-alpha-D-glucosamine = a 3-O-{beta-D-galactosyl-(1->3)-[N-acetyl-beta-D-glucosaminyl-(1->6)]-N-acetyl-alpha-D-galactosaminyl}-L-threonyl-[protein] + UDP + H(+) [RHEA:56216] PMID:10811884
  a beta-D-Gal-(1->4)-beta-D-GlcNAc-(1->3)-beta-D-Gal-(1->4)-beta-D-GlcNAc derivative + UDP-N-acetyl-alpha-D-glucosamine = a beta-D-Gal-(1->4)-beta-D-GlcNAc-(1->3)-[beta-D-GlcNAc-(1->6)]-beta-D-Gal-(1->4)-N-acetyl-beta-D-GlcNAc derivative + UDP + H(+) [RHEA:54820] PMID:10811884
  3-O-[N-acetyl-beta-D-glucosaminyl-(1->3)-N-acetyl-alpha-D-galactosaminyl]-L-seryl-[protein] + UDP-N-acetyl-alpha-D-glucosamine = 3-O-[N-acetyl-beta-D-glucosaminyl-(1->3)-[N-acetyl-beta-D-glucosaminyl-(1->6)]-N-acetyl-alpha-D-galactosaminyl]-L-seryl-[protein] + UDP + H(+) [RHEA:56188] PMID:10811884
  a 3-O-[N-acetyl-beta-D-glucosaminyl-(1->3)-N-acetyl-alpha-D-galactosaminyl]-L-threonyl-[protein] + UDP-N-acetyl-alpha-D-glucosamine = 3-O-[N-acetyl-beta-D-glucosaminyl-(1->3)-[N-acetyl-beta-D-glucosaminyl-(1->6)]-N-acetyl-alpha-D-galactosaminyl]-L-threonyl-[protein] + UDP + H(+) [RHEA:56192] PMID:10811884
  Location: Host Golgi apparatus membrane; Single-pass type II membrane protein
